NKX2-8 (NK2 homeobox 8)
Homo sapiens, CollecTRI2

Regulator class: DNA-binding transcription factor
Content: signed links from curated resources and from text mining of abstracts (ExTRI2); counts in brackets are statements of an increase or a decrease

Activated targets (3):
- AFP (alpha fetoprotein): ExTRI2, GOA; PMID 9446603, 12167706
- DCTN6 (dynactin subunit 6): ExTRI2 (2 up, 0 down); PMID 22223847
- CDKN1B (cyclin dependent kinase inhibitor 1B): ExTRI2 (2 up, 0 down); PMID 22223847

Repressed targets (7):
- ABCB1 (ATP binding cassette subfamily B member 1): ExTRI2 (0 up, 2 down); PMID 35610207
- AKIP1 (A-kinase interacting protein 1): NTNU Curated; PMID 23604637
- CCND1 (cyclin D1): ExTRI2 (0 up, 2 down); PMID 22223847
- FOXO3 (forkhead box O3): ExTRI2 (1 up, 2 down); PMID 22223847
- MAP2K7 (mitogen-activated protein kinase kinase 7): ExTRI2; PMID 22223847
- PTHLH (parathyroid hormone like hormone): ExTRI2 (0 up, 2 down); PMID 35707355
- TPH2 (tryptophan hydroxylase 2): ExTRI2; PMID 34884468

Targets with no sign in the literature, given a positive sign by the database's default rules (2):
- ROBO2 (roundabout guidance receptor 2): ExTRI2; PMID 22399681
- WNT8B (Wnt family member 8B): ExTRI2; PMID 34884468
